Aerobactin biosynthesis: steps and enzymes across species

Class: Siderophore biosynthesis. Curated in 2 organisms.

Members:
- N(2)-citryl-N(6)-acetyl-N(6)-hydroxylysine synthase (EC 6.3.2.38), 2 proteins: N(6)-acetyl-N(6)-hydroxy-L-lysine + citrate + ATP = N(2)-citryl-N(6)-acetyl-N(6)-hydroxy-L-lysine + AMP + diphosphate + H(+)
- Aerobactin synthase (EC 6.3.2.39), 2 proteins: N(2)-citryl-N(6)-acetyl-N(6)-hydroxy-L-lysine + N(6)-acetyl-N(6)-hydroxy-L-lysine + ATP = aerobactin + AMP + diphosphate + H(+)
- N(6)-hydroxylysine O-acetyltransferase (EC 2.3.1.102), 1 protein: N(6)-hydroxy-L-lysine + acetyl-CoA = N(6)-acetyl-N(6)-hydroxy-L-lysine + CoA
- L-lysine N6-monooxygenase (EC 1.14.13.59), 1 protein: L-lysine + NADPH + O2 = N(6)-hydroxy-L-lysine + NADP(+) + H2O
